MIR10B (Homo sapiens): relations recorded in Comparative Toxicogenomics Database

MIR10B is affected by 17beta-estradiol [PMID 22113133]; Arsenic Trioxide [PMID 22072212]; Carbon [PMID 26068961]; Zinc deficiency [PMID 22171008]; all-trans-retinoic acid [PMID 23903816]; arsenite(3-) [PMID 22728250]; atrazine [PMID 27046698]; formaldehyde [PMID 21147603, 24304932]; hydrogen peroxide [PMID 26339600]; paracetamol [PMID 22363424, 29067470]; sodium arsenite [PMID 21503876, 24431212, 32068019].